Pathway figure: Simplified sketch of the fatty acid synthesis in the phytoplankton cell; from photosynthesis (glucose) to triacylglycerol (TAG), phospholipid (PL) and galactolipid (GL)
Paper: Fatty Acid Profiles and Production in Marine Phytoplankton. Sigrún Huld Jónasdóttir. Mar Drugs. 2019 Mar;17(3):151. PMC6471065, F3

Caption: Simplified sketch of the fatty acid synthesis in the phytoplankton cell; from photosynthesis (glucose) to triacylglycerol (TAG), phospholipid (PL) and galactolipid (GL). The path towards amino acid synthesis is shown. Des: Desaturase, Elo: elongase, ACP: Acyl carrier protein. Inspired by: [,,,,,,]. The desaturation pathway from [,], with an alternative pathway to 18:5ω3 as suggested by [], is shown by red arrows. Paths ①–⑤ are discussed in the text. Updated from [].
